Causal activity model. Organism: Saccharomyces cerevisiae S288C.

1. activity of YMR008C-A [GO_REF:0000015]
   occurs in: cellular_component [GO_REF:0000015]
   part of: biological_process [GO_REF:0000015]
2. activity of YLR379W-A [GO_REF:0000015]
   occurs in: cellular_component [GO_REF:0000015]
   part of: biological_process [GO_REF:0000015]
3. activity of YKL104W-A [GO_REF:0000015]
   occurs in: cellular_component [GO_REF:0000015]
   part of: biological_process [GO_REF:0000015]
4. activity of YHR054C-B [GO_REF:0000015]
   occurs in: cellular_component [GO_REF:0000015]
   part of: biological_process [GO_REF:0000015]
5. activity of YHR052C-B [GO_REF:0000015]
   occurs in: cellular_component [GO_REF:0000015]
   part of: biological_process [GO_REF:0000015]

Gene products: YHR052C-B, YHR054C-B, YKL104W-A, YLR379W-A, YMR008C-A

Model: 5 new ORFs, root